P2Y receptor (P2YR) signaling in neurons counteracts oxidative stress and Alzheimer’s pathology
Supportive or detrimental roles of P2Y receptors in brain pathology?—The two faces of P2Y receptors in stroke and neurodegeneration detected in neural cell and in animal model studies. Daniel Förster, et al. Purinergic Signal. 2015 Dec;11(4):441-454. PMC4648799, Fig. 2

P2Y receptor (P2YR) signaling in neurons counteracts oxidative stress and Alzheimer’s pathology. Astrocytes release interleukin-6 after P2Y1 receptor activation. Interleukin-6 protects neurons from oxidative stress by an unknown pathway involving the Il-6 receptor ➀. Activation of P2Y2 receptors induces protective neurite outgrowth ➁. P2Y2 receptors inhibit apoptosis via ERK ➂. P2Y2 receptors induce ADAM10/17 activity to cleave APP to the soluble non amyloidogenic sAPP ➃. The P2Y13 receptor protects against oxidative stress by upregulation of HO-1 via Nrf-2 ➄. Activation of the P2Y13 receptor leads to activation of ERK and blocks apoptosis ➅

Candidate Homo sapiens genes, from OCR of the figure and alias matching: ADAM10, ADAM17, APP
